Organism: Bos taurus (Bovine)

Sub-pathway: L-kynurenine from L-tryptophan
Step 1 of 2: Tryptophan 2,3-dioxygenase, gene TDO2, UniProt Q2KIQ5, EC 1.13.11.11
  L-tryptophan + O2 = N-formyl-L-kynurenine [RHEA:24536]
  Cofactors: heme
  Evidence for the pathway: by sequence model

Pathway: L-tryptophan degradation via kynurenine pathway (amino-acid degradation) in Bos taurus (Bovine).
